Inulin (cpd27312) in ModelSEED biochemistry

formula C48H81O41R, charge 0, mass 504.0; SMILES *OC[C@@]1(OC[C@@]2(OC[C@@]3(OC[C@@]4(OC[C@@]5(OC[C@@]6(OC[C@@]7(O[C@H]8O[C@H](CO)[C@@H](O)[C@H](O)[C@H]8O)O[C@H](CO)[C@@H](O)[C@@H]7O)O[C@H](CO)[C@@H](O)[C@@H]6O)O[C@H](CO)[C@@H](O)[C@@H]5O)O[C@H](CO)[C@@H](O)[C@@H]4O)O[C@H](CO)[C@@H](O)[C@@H]3O)O[C@H](CO)[C@@H](O)[C@@H]2O)O[C@H](CO)[C@@H](O)[C@@H]1O

Synonyms: a (2,1-beta-D-fructan); a [1-beta-D-fructofuranosyl-(2->1)n]-alpha-D-glucopyranoside; an inulin

MetaCyc Inulin

Formed in:
- 2 Sucrose <=> beta-D-Glucose + Inulin (rxn27253, EC 2.4.1.99)
- 2 Inulin <=> Inulin + Inulin (rxn60778)
- H2O + Inulin <=> D-Fructose + Inulin (rxn60811)
- Sucrose + Inulin <=> D-Glucose + Inulin (rxn60831)
Consumed in:
- Inulin <=> D-Fructose + Fructooligosaccharides (rxn17984, EC 3.2.1.7)
- Inulin <=> D-fructofuranosyl-26-D-glucopyranosides (rxn43687)
- H2O + Inulin <=> D-Fructose + Fructooligosaccharides (rxn44910, EC 3.2.1.7)